Aminoacyl-tRNA biosynthesis in Corynebacterium striatum
Subsystem of iCstrKCNa01FB23 (BioModels MODEL2304270005), a genome-scale metabolic model of Corynebacterium striatum. It holds 1 reaction and 1 gene.

reaction | equation | compartment | EC | gene rule | PMID
GLUTRS: Glutamyl-tRNA synthetase | ATP + L-Glutamate + TRNA (Glu) -> AMP + L-Glutamyl-tRNA(Glu) + Diphosphate | cytosol | 6.1.1.24 | WP_086892506 | -